MNXR195284: reaction in the MetaNetX namespace

Reaction: bumetanide (MNXM44912) [side 1] = bumetanide (MNXM44912) [side 2]
Mass and charge balanced. Transport between compartments.
Compounds:
- bumetanide (MNXM44912; chebi:3213), C17H20N2O5S, charge 0, SMILES CCCCNC1=CC(C(=O)O)=CC(S(N)(=O)=O)=C1OC1=CC=CC=C1

The same reaction in each source database:
- SABIO-RK 15922: Bumetanide [inside] <=> Bumetanide [outside]
